Organism: Homo sapiens
Source: DisGeNet, disease

Members (12):
1. AKT1, ALAD, BAP1, CST3, CSTB, CTSL, HES1, MLLT10, NF2, PGR, PTEN, SMO

Category: Angiomatous Meningioma